A lipid-related gene of Saccharomyces cerevisiae S288c (LIPID MAPS Proteome Database).

Function: Involved in sphingolipid trafficking. May recycle sphingolipids between cellular membranous compartments. {ECO:0000269 PubMed:14970192, ECO:0000269 PubMed:16138904}.
Similarity: Belongs to the patched family. {ECO:0000305}.
Similarity: Contains 1 SSD (sterol-sensing) domain. {ECO:0000255 PROSITE-ProRule:PRU00199}.
Subcellular Location: Vacuole membrane {ECO:0000269 PubMed:14562095, ECO:0000269 PubMed:14970192, ECO:0000269 PubMed:15522102}; Multi-pass membrane protein {ECO:0000269 PubMed:14562095, ECO:0000269 PubMed:14970192, ECO:0000269 PubMed:15522102}.
Reactome pathways: Lipid digestion, mobilization, and transport; Metabolism; Metabolism of lipids and lipoproteins; Trafficking of dietary sterols
GO function: hedgehog receptor activity (IEA); sphingolipid transporter activity (IMP)
GO process: sphingolipid metabolic process (IMP)
GO component: fungal-type vacuole membrane (IDA); integral component of membrane (IEA)
Domains: Patched; Sterol-sensing domain

The entry described above is NCR1, Ncr1p (Saccharomyces cerevisiae S288c).